Organism: Homo sapiens
Source: UniProt tissue, tissue

Members (3):
1. PRUNE2, SSX1, SSX2

Category: Rhabdomyosarcoma